Wybutosine-tRNA(Phe) biosynthesis in Aspergillus fumigatus (strain ATCC MYA-4609 / CBS 101355 / FGSC A1100 / Af293) (Neosartorya fumigata)

Class: tRNA modification

Member: tRNA wybutosine-synthesizing protein 4, gene ppm2, UniProt Q4WVD1, EC 2.1.1.290, 2.3.1.231
  7-[(3S)-3-amino-3-carboxypropyl]wyosine(37) in tRNA(Phe) + S-adenosyl-L-methionine = 7-[(3S)-(3-amino-3-methoxycarbonyl)propyl]wyosine(37) in tRNA(Phe) + S-adenosyl-L-homocysteine [RHEA:36903]
  7-[(3S)-(3-amino-3-methoxycarbonyl)propyl]wyosine(37) in tRNA(Phe) + S-adenosyl-L-methionine + CO2 = wybutosine(37) in tRNA(Phe) + S-adenosyl-L-homocysteine + 2 H(+) [RHEA:37119]
  Location: Cytoplasm
  Function: S-adenosyl-L-methionine-dependent methyltransferase that acts as a component of the wybutosine biosynthesis pathway. Wybutosine is a hyper modified guanosine with a tricyclic base found at the 3'-position adjacent to the anticodon of eukaryotic phenylalanine tRNA. Catalyzes the final 2 independent reactions, methylation of the alpha-carboxy group of wybutosine-72 to form wybutosine-58, and methoxycarbonylation of alpha-amino group of wybutosine-58 through the fixation of CO(2) to complete wybutosine.
